STUB1 (STIP1 homology and U-box containing protein 1)
Homo sapiens, UbiBrowser, known E3 ligase substrates

E3 family: UBOX

Substrates (95):
- SLC6A4 (solute carrier family 6 member 4): PMID 22199232
- RUNX2 (RUNX family transcription factor 2): CHIP promotes Runx2 degradation and negatively regulates osteoblast differentiation; PMID 18541707
- TRAF6 (TNF receptor associated factor 6): PMID 24578159
- STUB1 (STIP1 homology and U-box containing protein 1): The FTSH1 precursor is ubiquitinated by CHIP in the cytoplasm
- NEK10 (NIMA related kinase 10): PMID 29581457
- NFS1 (NFS1 cysteine desulfurase): PMID 21219885
- NCOA3 (nuclear receptor coactivator 3): Proteomic analysis identified the transcriptional co-activator SRC-3 (refs 13, 14, 15, 16, 17, 18, 19) as a direct target for ubiquitylation and degradation by CHIP.; PMID 19198599
- HSPA4 (heat shock protein family A (Hsp70) member 4): PMID 19648119
- S100A2 (S100 calcium binding protein A2): PMID 23344957
- BAG1 (BAG cochaperone 1): Consequently, BAG-1 promotes CHIP-induced degradation of the glucocorticoid hormone receptor in vivo; PMID 11676916
- AR (androgen receptor): We found that CHIP functions as a negative regulator of AR transcriptional activity by promoting AR degradation; PMID 15107424
- AHR (aryl hydrocarbon receptor): Our results suggest a model where the E3 ubiquitin ligase CHIP cooperates with other ubiquitination factors to remodel native AhR-hsp90 complexes and where co-chaperones such as the XAP2 may affect the ability of CHIP to target AhR complexes for ubiquitination; PMID 17209571
- CFTR (CF transmembrane conductance regulator): CHIP and RMA1 recognize different regions of CFTR and a large pool of nascent CFTRDeltaF508 is ubiquitinated by RMA1 before Corr-4a action; PMID 19625452
- SNCA (synuclein alpha): CHIP targets toxic alpha-Synuclein oligomers for degradation; PMID 18436529
- MST1R (macrophage stimulating 1 receptor): PMID 16740632
- ESR2 (estrogen receptor 2): The N-terminal 37-amino acid-region is necessary for the recruitment of the ubiquitin ligase, i.e., the carboxyl terminus of HSC70-interacting protein (CHIP), to degrade ERbeta; PMID 16940184
- NANOS2 (nanos C2HC-type zinc finger 2): PMID 22199232
- NOX5 (NADPH oxidase 5): PMID 23023377
- PRKACA (protein kinase cAMP-activated catalytic subunit alpha): PMID 31189917
- SGK1 (serum/glucocorticoid regulated kinase 1): In the present study we report that SGK-1 forms a complex with the stress-associated E3 ligase CHIP [C-terminus of Hsc (heat-shock cognate protein) 70-interacting protein]; CHIP is required for both the ubiquitin modification and rapid proteasomal degradation of SGK-1; PMID 16895519
- HSF1 (heat shock transcription factor 1): PMID 23344957
- HSPA8 (heat shock protein family A (Hsp70) member 8): CHIP appears to sort newly synthesized Hsp90-unchaperoned BCR-ABL to the proteasome not only by inhibiting Hsc70 and thereby promoting Bag1 to bind BCR-ABL, but also by ubiquitinating BCR-ABL; PMID 20675402
- STK11 (serine/threonine kinase 11): PMID 21860411
- NOS3 (nitric oxide synthase 3): PMID 14507928
- LRRK2 (leucine rich repeat kinase 2): Here we show that the carboxyl terminus of HSP70-interacting protein (CHIP) binds, ubiquitinates, and promotes the ubiquitin proteasomal degradation of LRRK2; PMID 19196961
- NEFM (neurofilament medium chain): PMID 21219885
- ERBB2 (erb-b2 receptor tyrosine kinase 2): In addition, the carboxyl terminus of Hsc70-interacting protein (CHIP), a chaperone-dependent E3 ubiquitin ligase, played a crucial role in the quercetin-induced ubiquitination of Her-2/neu; PMID 18655187
- STK4 (serine/threonine kinase 4): Overexpression of Hsp70 mediates proteasomal degradation of Mst1 in a Hsp70 interacting protein (CHIP)-dependent manner; PMID 18381433
- GUCY1A2 (guanylate cyclase 1 soluble subunit alpha 2): PMID 17873020
- SLC12A3 (solute carrier family 12 member 3): PMID 23482560
- IRF1 (interferon regulatory factor 1): PMID 20947504
- RAF1 (Raf-1 proto-oncogene, serine/threonine kinase): In the absence of S621 phosphorylation, CRAF is degraded by the proteasome by mechanisms that do not uniquely rely on the E3 ubiquitin ligase CHIP; PMID 18922468
- HSP90AA1 (heat shock protein 90 alpha family class A member 1): PMID 19913553
- MYC (MYC proto-oncogene, bHLH transcription factor): The ubiquitin ligase CHIP regulates c-Myc stability and transcriptional activity.; PMID 22543587
- ERN1 (endoplasmic reticulum to nucleus signaling 1): PMID 25225294
- RUNX1 (RUNX family transcription factor 1): Interestingly, we found that CHIP-mediated degradation of Runx1 is independent of the molecular chaperone Hsp70/90; PMID 19524548
- TAT (tyrosine aminotransferase): PMID 30885946; Furthermore, CHIP promoted ubiquitination of Tat by both WT as well as Lys-48–ubiquitin, which has only a single lysine residue at position 48.; PMID 30885946
- CREM (cAMP responsive element modulator): PMID 22267842
- BACE1 (beta-secretase 1): PMID 25773675
- MKKS (MKKS centrosomal shuttling protein): PMID 22199232
- CTBP2 (C-terminal binding protein 2): PMID 23410750
- CIP2A (cellular inhibitor of PP2A): PMID 24293411
- NR3C1 (nuclear receptor subfamily 3 group C member 1): PMID 11676916
- SNPH (syntaphilin): Using a global proteomics screen, we show that SNPH associates with multiple regulators of ubiquitin-dependent responses and is ubiquitinated by the E3 ligase CHIP (or STUB1) on Lys111 and Lys153 in the microtubule-binding domain; PMID 29898993
- INSR (insulin receptor): PMID 28431247
- PTEN (phosphatase and tensin homolog): PMID 26280536
- NPM1 (nucleophosmin 1): In line with these observations, the carboxyl hsp70-interacting ubiquitin ligase (CHIP), was shown to increase basal ubiquitination and turnover of NPM-ALK kinase, supporting a mechanism whereby NPM-ALK proceeds rapidly toward hsp70-assisted ubiquitin-dependent proteasomal degradation, when chaperoning activity of hsp90 is prohibited by 17-AAG; PMID 15126367
- TRAF3 (TNF receptor associated factor 3): PMID 18922468
- DAPK1 (death associated protein kinase 1): PMID 17324930
- ALK (ALK receptor tyrosine kinase): In line with these observations, the carboxyl hsp70-interacting ubiquitin ligase (CHIP), was shown to increase basal ubiquitination and turnover of NPM-ALK kinase, supporting a mechanism whereby NPM-ALK proceeds rapidly toward hsp70-assisted ubiquitin-dependent proteasomal degradation, when chaperoning activity of hsp90 is prohibited by 17-AAG; PMID 15126367
- AKT1 (AKT serine/threonine kinase 1): PMID 18292230
- SIRT6 (sirtuin 6): PMID 24043303
- NANOS1 (nanos C2HC-type zinc finger 1): PMID 22199232
- SMG5 (SMG5 nonsense mediated mRNA decay factor): Phosphorylated HDAC8 preferentially recruits Hsp70 to a complex that inhibits the CHIP (C-terminal heat shock protein interacting protein) E3 ligase-mediated degradation of hEST1B; PMID 16809764
- FOXP3 (forkhead box P3): PMID 23973223
- CYBB (cytochrome b-245 beta chain): PMID 23023377
- CYP3A4 (cytochrome P450 family 3 subfamily A member 4): CYP3A4 ubiquitination by gp78 (the tumor autocrine motility factor receptor, AMFR) and CHIP E3 ligases; PMID 19103148
- MCF2 (MCF.2 cell line derived transforming sequence): PMID 17178836
- SMAD3 (SMAD family member 3): Finally, we demonstrated that CHIP served as a U-box dependent E3 ligase that can directly mediate ubiquitination and degradation of Smad3 and that this action of CHIP was independent of TGF-beta signaling; PMID 15781469
- ATCAY (ATCAY kinesin light chain interacting caytaxin): PMID 16275660
- MYOCD (myocardin): PMID 19237536
- TP53 (tumor protein p53): Polyubiquitination of heat-denatured luciferase and the native substrate p53 was much more efficient in the presence of Hsc70 and Hdj1 than in the presence of Hsp90, indicating that CHIP preferentially ubiquitinates Hsp70-bound substrates; PMID 20618441
- EPHA2 (EPH receptor A2): PMID 19567782
- PGK1 (phosphoglycerate kinase 1): LINC00926 downregulates PGK1 expression by enhancing the ubiquitination of PGK1 mediated by E3 ligase STUB1; PMID 33940159
- HIF1A (hypoxia inducible factor 1 subunit alpha): PMID 19940151
- FOXO1 (forkhead box O1): C terminus of Hsc70-interacting protein promotes smooth muscle cell proliferation and survival through ubiquitin-mediated degradation of FoxO1; PMID 19483080
- MAP3K2 (mitogen-activated protein kinase kinase kinase 2): PMID 20588253
- MAPT (microtubule associated protein tau): Based on these findings, we propose that polyubiquitination of tau by CHIP may facilitate the formation of insoluble filamentous tau lesions; PMID 16807328
- YAP1 (Yes1 associated transcriptional regulator): Moreover, we revealed that STUB1 ubiquitinates YAP1 at the K280 site by K48-linked polyubiquitination, which in turn increases YAP1 turnover and promotes cellular chemosensitivity; PMID 31393050
- ATXN1 (ataxin 1): Interestingly, CHIP also interacts with and ubiquitinates unexpanded ataxin-1; PMID 16831871
- POLB (DNA polymerase beta): PMID 19713937
- S100P (S100 calcium binding protein P): PMID 23344957
- TRAF2 (TNF receptor associated factor 2): PMID 21793045
- MAVS (mitochondrial antiviral signaling protein): RACK1 degrades MAVS to promote bovine ephemeral fever virus replication via upregulating E3 ubiquitin ligase STUB1; PMID 33940459
- MAP3K11 (mitogen-activated protein kinase kinase kinase 11): PMID 24912674
- PRKACB (protein kinase cAMP-activated catalytic subunit beta): PMID 31189917
- PSMD4 (proteasome 26S subunit ubiquitin receptor, non-ATPase 4): Furthermore, if the S5a UIM domains were fused to GST, the protein was rapidly ubiquitinated by MuRF1 and CHIP; PMID 19240029
- ESR1 (estrogen receptor 1): These findings indicate that Csp not only regulates the exit of CFTR from the ER, but that this action is accompanied by Hsc70/Hsp70 and CHIP-mediated CFTR degradation; PMID 19098309
- GATA4 (GATA binding protein 4): PMID 22199232
- PRKCZ (protein kinase C zeta): PMID 21911421
- BMAL1 (basic helix-loop-helix ARNT like 1): The E3 ubiquitin ligase STUB1 attenuates cell senescence by promoting the ubiquitination and degradation of the core circadian regulator BMAL1; PMID 32041778
- NQO1 (NAD(P)H quinone dehydrogenase 1): NQO1 binds STUB1 via the Hsc70-interacting domain (tetratricopeptide repeat domain) and undergoes ubiquitination and degradation; PMID 21220432
- SMAD1 (SMAD family member 1): Consistent with the observation that CHIP induces Smad1 degradation, we further show that the expression of CHIP can inhibit the transcriptional activities of the Smad1/Smad4 complex induced by BMP signals; PMID 14701756
- SRC (SRC proto-oncogene, non-receptor tyrosine kinase): E3 ubiquitin ligase CHIP facilitates Toll-like receptor signaling by recruiting and polyubiquitinating Src and atypical PKC{zeta}.; PMID 21911421
- DLK1 (delta like non-canonical Notch ligand 1): PMID 22199232
- MAP3K12 (mitogen-activated protein kinase kinase kinase 12): Interestingly, the Hsp70 co-chaperone CHIP, an E3 ubiquitin ligase, seems to be indispensable for this process since Hsp70 failed to induce DLK degradation in COS-7 cells expressing a CHIP mutant unable to catalyze ubiquitination or in immortalized fibroblasts derived from CHIP knock-out mice; PMID 16931512
- NOS1 (nitric oxide synthase 1): Moreover, incubation of nNOS with a purified system containing an E1 ubiquitin-activating enzyme, an E2 ubiquitin carrier protein conjugating enzyme (UbcH5a), CHIP, glutathione S-transferase-tagged ubiquitin, and an ATP-generating system leads to the ubiquitylation of nNOS; PMID 15466472
- ATXN3 (ataxin 3): PMID 24106274
- MAP3K5 (mitogen-activated protein kinase kinase kinase 5): CHIP interacted with ASK1 in a TPR-dependent fashion and induced ubiquitylation and proteasome-dependent degradation of ASK1; PMID 16038411
- TAL1 (TAL bHLH transcription factor 1, erythroid differentiation factor): In contrast to the fact that the N-terminal tetratricopeptide region (TPR) domain of CHIP is necessary and sufficient for E47 ubiquitination and degradation, CHIP promoted Tal1 degradation with both chaperone binding and ubiquitin ligase activities, which are mediated by its TPR domain and U box, respectively; PMID 17962192
- NOS2 (nitric oxide synthase 2): Furthermore, CHIP promoted ubiquitination and proteasomal degradation of iNOS by associating with iNOS; PMID 19362296
- SOD1 (superoxide dismutase 1): One of the Dorfin-CHIP chimeric proteins, Dorfin-CHIP(L), ubiquitylated mutant SOD1 more effectively than did Dorfin(WT) and CHIP in vivo, and degraded mutant SOD1 protein more rapidly than Dorfin(WT) does; PMID 17157513
- DPM1 (dolichyl-phosphate mannosyltransferase subunit 1, catalytic): Free DPM1 was strongly associated with the C terminus of Hsc70-interacting protein (CHIP), a chaperone-dependent E3 ubiquitin ligase, suggesting that DPM1 is ubiquitinated, at least in part, by CHIP; PMID 16280320
- SMAD4 (SMAD family member 4): PMID 14701756
- EIF5A (eukaryotic translation initiation factor 5A): CHIP/Stub1 interacts with eIF5A and mediates its degradation.; PMID 24509416
